Compound: Cadiamine
KEGG compound C10756

Properties:
* Formula: C15H26N2O3
* Exact mass: 282.1943
* Mol weight: 282.38

Cross-references:
* CAS: 58071-45-7
* PubChem: 12939
* KNApSAcK: C00002213
* NIKKAJI: J2.775.779K
